Disease: Dyschromatosis universalis hereditaria
KEGG disease H02350
Category: Skin disease

Dyschromatosis universalis hereditaria (DUH) is a group of congenital pigmentary disorders characterized by asymptomatic hypo- and hyper-pigmented macules of irregular size and shape which appear early in life. At least two causative genes, ABCB6 and SASH1, have been reported.

Genes
* (DUH1) SASH1 (SAM and SH3 domain containing 1)
* (DUH3) ABCB6 (ATP binding cassette subfamily B member 6 (LAN blood group))

Classification
* Human diseases in ICD-11 classification > 14 Diseases of the skin > Genetic or developmental disorders affecting the skin > EC23  Genetic disorders of skin pigmentation

Cross-references
* ICD-11: EC23.Y
* MeSH: C535730
* OMIM: 127500 615402

References
* Zhong WL et al. Novel mutations in SASH1 associated with dyschromatosis universalis hereditaria. Indian J Dermatol Venereol Leprol 85:440 (2019) doi:10.4103/ijdvl.IJDVL_360_17
* Cui YX et al. Novel mutations of ABCB6 associated with autosomal dominant dyschromatosis universalis hereditaria. PLoS One 8:e79808 (2013) doi:10.1371/journal.pone.0079808
